Organism: Homo sapiens
Source: UniProt tissue, tissue

Members (14):
1. HOPX, MAGEA1, MAGEA10, MAGEA11, MAGEA12, MAGEA2B, MAGEA3, MAGEA4, MAGEA5P, MAGEA6, MAGEA8, MAGEA9B, MIA2, UBE2Q2

Category: Neck squamous cell carcinoma